CEP131 (5-azacytidine induced 1)
Signalling relations curated in SPIKE. Organism: Homo sapiens.

Upstream: ATM regulates (effect not stated) CEP131 by phosphorylation [Matsuoka 2007, PMID 17525332]